Curated chemical-gene interactions, Comparative Toxicogenomics Database (part 18 of 37)
Organism: Rattus norvegicus

- p-coumaric acid inhibits the reaction [the compound results in decreased expression of IL10 protein] (PMID 38513920)
- [the compound co-treated with Testosterone] results in decreased expression of IL12A mRNA (PMID 26496021)
- [the compound co-treated with bisphenol F co-treated with bisphenol S] results in increased expression of IL15RA mRNA (PMID 36041667)
- Fructose promotes the reaction [the compound results in increased expression of IL17A protein] (PMID 31661889)
- Fluvastatin inhibits the reaction [the compound results in increased expression of IL18 protein] (PMID 35465754)
- Fluvastatin promotes the reaction [taxifolin inhibits the reaction [the compound results in increased expression of IL18 protein]] (PMID 35465754)
- Sodium Selenite inhibits the reaction [the compound results in increased expression of IL18 mRNA] (PMID 28285737)
- taxifolin inhibits the reaction [the compound results in increased expression of IL18 protein] (PMID 35465754)
- taxifolin promotes the reaction [Fluvastatin inhibits the reaction [the compound results in increased expression of IL18 protein]] (PMID 35465754)
- 2-(2-amino-3-methoxyphenyl)-4H-1-benzopyran-4-one inhibits the reaction [the compound results in increased expression of IL1B mRNA] (PMID 21574817)
- [the compound co-treated with Dietary Fats co-treated with 1,2-Dimethylhydrazine] results in increased secretion of IL1B protein (PMID 39788208)
- [the compound co-treated with naringin] results in increased expression of IL1B protein (PMID 32428650)
- the compound promotes the reaction [NG-Nitroarginine Methyl Ester results in increased expression of IL1B protein] (PMID 32428650)
- [boric acid results in increased abundance of Boron] inhibits the reaction [the compound results in increased expression of IL1B mRNA] (PMID 30997025)
- Luteolin inhibits the reaction [the compound results in decreased expression of IL1B protein] (PMID 31091348)
- naringin inhibits the reaction [the compound results in increased expression of IL1B protein] (PMID 32172062, 32428650, 32810514)
- naringin inhibits the reaction [[NG-Nitroarginine Methyl Ester co-treated with the compound] results in increased expression of IL1B protein] (PMID 32172062, 32428650, 32810514)
- [NG-Nitroarginine Methyl Ester co-treated with the compound co-treated with naringin] results in increased expression of IL1B protein (PMID 32428650)
- [NG-Nitroarginine Methyl Ester co-treated with the compound] results in increased expression of IL1B protein (PMID 32172062, 32428650, 32810514)
- NG-Nitroarginine Methyl Ester promotes the reaction [the compound results in increased expression of IL1B protein] (PMID 32428650)
- p-coumaric acid inhibits the reaction [the compound results in increased expression of IL1B protein] (PMID 38513920)
- [the compound co-treated with enzacamene co-treated with octylmethoxycinnamate co-treated with butylparaben co-treated with Androgen Antagonists co-treated with Acetaminophen] results in decreased expression of IL1RAPL1 mRNA (PMID 25607892)
- the compound affects the reaction [Antigen-Antibody Complex results in increased expression of IL2RA protein] (PMID 29427786)
- [the compound co-treated with bisphenol F co-treated with bisphenol S] results in increased expression of IL34 mRNA (PMID 36041667)
- [the compound co-treated with bisphenol F co-treated with bisphenol S] results in decreased expression of IL36RN mRNA (PMID 36041667)
- [the compound co-treated with bisphenol F co-treated with bisphenol S] results in decreased expression of IL3RA mRNA (PMID 36041667)
- [Phytochemicals co-treated with the compound] results in decreased expression of IL4 (PMID 20136622)
- 2-(2-amino-3-methoxyphenyl)-4H-1-benzopyran-4-one inhibits the reaction [the compound results in increased expression of IL6 mRNA] (PMID 21574817)
- 4-(6-bromo-1,3-benzodioxol-5-yl)-3a,4,5,9b-3H-cyclopenta(c)quinoline inhibits the reaction [the compound results in increased expression of IL6 mRNA] (PMID 30677511)
- the compound promotes the reaction [Dietary Fats results in increased expression of IL6 mRNA] (PMID 25112833)
- the compound promotes the reaction [Dietary Fats results in increased expression of IL6 protein] (PMID 25112833)
- the compound promotes the reaction [NG-Nitroarginine Methyl Ester results in increased expression of IL6 mRNA] (PMID 37718616, 38029875)
- the compound promotes the reaction [NG-Nitroarginine Methyl Ester results in increased expression of IL6 protein] (PMID 37718616, 38029875)
- the compound results in increased expression of and results in increased secretion of IL6 protein (PMID 32339907)
- [boric acid results in increased abundance of Boron] inhibits the reaction [the compound results in increased expression of IL6 mRNA] (PMID 30997025)
- Captopril inhibits the reaction [the compound results in increased expression of IL6 protein] (PMID 38027817)
- [icatibant co-treated with Captopril] inhibits the reaction [the compound results in increased expression of IL6 protein] (PMID 38027817)
- Losartan inhibits the reaction [the compound results in increased expression of IL6 mRNA] (PMID 30677511)
- Losartan inhibits the reaction [the compound results in increased expression of IL6 protein] (PMID 38027817)
- Luteolin inhibits the reaction [the compound results in decreased expression of IL6 protein] (PMID 31091348)
- p-coumaric acid inhibits the reaction [the compound results in increased expression of IL6 protein] (PMID 38513920)
- Phytochemicals inhibits the reaction [the compound results in increased expression of IL6 mRNA] (PMID 22446810)
- Resveratrol inhibits the reaction [the compound results in decreased expression of IL6 protein] (PMID 37570835)
- Sodium Selenite inhibits the reaction [the compound results in increased secretion of IL6 protein] (PMID 33847390)
- [the compound co-treated with bisphenol F co-treated with bisphenol S] results in increased expression of ILF2 mRNA (PMID 36041667)
- [the compound co-treated with bisphenol F co-treated with bisphenol S] results in decreased expression of ILF3 mRNA (PMID 36041667)
- [the compound co-treated with bisphenol F co-treated with bisphenol S] results in increased expression of IMP4 mRNA (PMID 36041667)
- [the compound co-treated with Diethylhexyl Phthalate co-treated with Dibutyl Phthalate] affects the methylation of ING1 promoter (PMID 23359474)
- [the compound co-treated with bisphenol F co-treated with bisphenol S] results in decreased expression of INO80B mRNA (PMID 36041667)
- [the compound co-treated with Genistein] results in decreased methylation of INO80C gene (PMID 28505145)
- [the compound co-treated with Testosterone] results in decreased expression of INPP5F mRNA (PMID 26496021)
- the compound inhibits the reaction [INS protein results in increased localization of SLC2A4 protein] (PMID 36328215)
- the compound affects the reaction [Glucose results in increased secretion of INS1 protein] (PMID 23328667)
- the compound promotes the reaction [Dietary Fats results in increased expression of INS1 protein] (PMID 25112833)
- the compound promotes the reaction [Glucose results in increased secretion of INS1 protein] (PMID 27836638)
- the compound results in increased expression of and results in increased secretion of INS1 protein (PMID 27836638)
- Dactinomycin inhibits the reaction [the compound results in increased secretion of INS1 protein] (PMID 15778011)
- Dietary Fats promotes the reaction [the compound results in increased expression of INS1 protein] (PMID 25112833)
- Fructose promotes the reaction [the compound results in increased expression of INS1 protein] (PMID 31661889)
- Fulvestrant inhibits the reaction [the compound results in increased secretion of INS1 protein] (PMID 15778011)
- Resveratrol inhibits the reaction [the compound results in increased expression of INS1 protein] (PMID 37570835)
- [the compound co-treated with Testosterone] results in decreased expression of INS2 mRNA (PMID 26496021)
- [the compound co-treated with bisphenol F co-treated with bisphenol S] results in increased expression of INSIG1 mRNA (PMID 36041667)
- [the compound co-treated with bisphenol F co-treated with bisphenol S] results in increased expression of INSIG2 mRNA (PMID 36041667)
- [the compound co-treated with bisphenol F co-treated with bisphenol S] results in increased expression of INSR mRNA (PMID 36041667)
- the compound promotes the reaction [Dietary Fats results in decreased phosphorylation of INSR protein] (PMID 25112833)
- the compound results in decreased expression of and results in decreased phosphorylation of INSR protein (PMID 28153594, 28739533)
- Dietary Fats promotes the reaction [the compound results in decreased phosphorylation of INSR protein] (PMID 25112833)
- [the compound co-treated with Testosterone] results in increased expression of IPMK mRNA (PMID 26496021)
- [the compound co-treated with bisphenol F co-treated with bisphenol S] results in decreased expression of IPO13 mRNA (PMID 36041667)
- [the compound co-treated with Estradiol] results in decreased expression of IPO4 mRNA (PMID 26496021)
- [the compound co-treated with Estradiol] results in decreased expression of IPO7 mRNA (PMID 26496021)
- [the compound co-treated with bisphenol F co-treated with bisphenol S] results in decreased expression of IQSEC2 mRNA (PMID 36041667)
- [the compound co-treated with bisphenol F co-treated with bisphenol S] results in increased expression of IRF3 mRNA (PMID 36041667)
- [the compound co-treated with tributyltin] results in decreased expression of IRF5 mRNA (PMID 31129395)
- [the compound co-treated with Estradiol] results in increased expression of IRS1 mRNA (PMID 26496021)
- the compound results in decreased expression of and results in decreased phosphorylation of IRS1 protein (PMID 28739533, 31551937)
- Nigella sativa oil inhibits the reaction [the compound results in decreased phosphorylation of IRS1 protein] (PMID 33315269)
- thymoquinone inhibits the reaction [the compound results in decreased phosphorylation of IRS1 protein] (PMID 33315269)
- [the compound co-treated with Diethylhexyl Phthalate co-treated with Dibutyl Phthalate] affects the methylation of IRX5 promoter (PMID 23359474)
- [the compound co-treated with Diethylhexyl Phthalate co-treated with Dibutyl Phthalate] affects the methylation of ISCA2 promoter (PMID 23359474)
- [the compound co-treated with Testosterone] results in increased expression of ISCA2 mRNA (PMID 26496021)
- [the compound co-treated with Testosterone] results in increased expression of ISG15 mRNA (PMID 26496021)
- [the compound co-treated with Estradiol] results in increased expression of ISG20 mRNA (PMID 26496021)
- [the compound co-treated with Genistein] results in decreased methylation of ISOC1 gene (PMID 28505145)
- [the compound co-treated with tributyltin] results in increased expression of ISOC1 mRNA (PMID 31129395)
- [the compound co-treated with tributyltin] results in decreased expression of ISOC2B mRNA (PMID 31129395)
- [the compound co-treated with Estradiol] results in decreased expression of ISY1 mRNA (PMID 26496021)
- [the compound co-treated with Testosterone] results in increased expression of ISYNA1 mRNA (PMID 26496021)
- [the compound co-treated with Diethylhexyl Phthalate co-treated with Dibutyl Phthalate] affects the methylation of ITGA7 promoter (PMID 23359474)
- [the compound co-treated with Estradiol] results in increased expression of ITGA8 mRNA (PMID 26496021)
- [the compound co-treated with Genistein] results in increased methylation of ITGB3 gene (PMID 28505145)
- [the compound co-treated with bisphenol F co-treated with bisphenol S] results in increased expression of ITGB6 mRNA (PMID 36041667)
- [the compound co-treated with Estradiol] results in increased expression of ITGB8 mRNA (PMID 26496021)
- [the compound co-treated with Estradiol] results in increased expression of ITLN1 mRNA (PMID 26496021)
- [the compound co-treated with Testosterone] results in decreased expression of ITLN1 mRNA (PMID 26496021)
- [the compound co-treated with Testosterone] results in increased expression of ITPK1 mRNA (PMID 26496021)
- [the compound co-treated with Testosterone] results in decreased expression of ITPKB mRNA (PMID 26496021)
- [the compound co-treated with Estradiol] results in decreased expression of ITPR1 mRNA (PMID 26496021)
- [the compound co-treated with Testosterone] results in decreased expression of ITPRID1 mRNA (PMID 26496021)
- [the compound co-treated with bisphenol F co-treated with bisphenol S] results in increased expression of ITPRID2 mRNA (PMID 36041667)
- [the compound co-treated with tributyltin] results in increased expression of ITSN2 mRNA (PMID 31129395)
- [the compound co-treated with enzacamene co-treated with octylmethoxycinnamate co-treated with butylparaben] results in increased expression of JAG1 mRNA (PMID 25607892)
- [the compound co-treated with bisphenol F co-treated with bisphenol S] results in decreased expression of JAG2 mRNA (PMID 36041667)
- 18alpha-glycyrrhetinic acid inhibits the reaction [the compound results in increased expression of JAK1 protein] (PMID 39722417)
- [the compound co-treated with Genistein] results in increased methylation of JAKMIP3 gene (PMID 28505145)
- [the compound co-treated with bisphenol F co-treated with bisphenol S] results in decreased expression of JAML mRNA (PMID 36041667)
- [the compound co-treated with Estradiol] results in decreased expression of JCAD mRNA (PMID 26496021)
- [the compound co-treated with Estradiol] results in increased expression of JCHAIN mRNA (PMID 26496021)
- [the compound co-treated with tributyltin] results in decreased expression of JHY mRNA (PMID 31129395)
- [the compound co-treated with bisphenol F co-treated with bisphenol S] results in increased expression of JPH3 mRNA (PMID 36041667)
- [the compound co-treated with bisphenol F co-treated with bisphenol S] results in decreased expression of JUN mRNA (PMID 36041667)
- Phytochemicals inhibits the reaction [the compound results in increased activity of JUN protein] (PMID 22446810)
- [the compound co-treated with bisphenol F co-treated with bisphenol S] results in increased expression of JUND mRNA (PMID 36041667)
- [Fructose co-treated with the compound] results in increased expression of JUP protein (PMID 26930160)
- [the compound co-treated with Estradiol] results in decreased expression of KA11 mRNA (PMID 26496021)
- [the compound co-treated with Testosterone] results in decreased expression of KA11 mRNA (PMID 26496021)
- [the compound co-treated with bisphenol F co-treated with bisphenol S] results in decreased expression of KAT2A mRNA (PMID 36041667)
- [the compound co-treated with bisphenol F co-treated with bisphenol S] results in increased expression of KAT6B mRNA (PMID 36041667)
- [the compound co-treated with bisphenol F co-treated with bisphenol S] results in increased expression of KATNB1 mRNA (PMID 36041667)
- [the compound co-treated with Estradiol] results in decreased expression of KAZALD1 mRNA (PMID 26496021)
- [the compound co-treated with Testosterone] results in increased expression of KAZALD1 mRNA (PMID 26496021)
- [the compound co-treated with bisphenol F co-treated with bisphenol S] results in increased expression of KCNA4 mRNA (PMID 36041667)
- [the compound co-treated with bisphenol F co-treated with bisphenol S] results in decreased expression of KCNA6 mRNA (PMID 36041667)
- [the compound co-treated with bisphenol F co-treated with bisphenol S] results in decreased expression of KCNA7 mRNA (PMID 36041667)
- [the compound co-treated with bisphenol F co-treated with bisphenol S] results in decreased expression of KCNC3 mRNA (PMID 36041667)
- [the compound co-treated with Estradiol] results in decreased expression of KCND2 mRNA (PMID 26496021)
- [the compound co-treated with Testosterone] results in decreased expression of KCND2 mRNA (PMID 26496021)
- [the compound co-treated with Estradiol] results in increased expression of KCNG3 mRNA (PMID 26496021)
- [the compound co-treated with bisphenol F co-treated with bisphenol S] results in decreased expression of KCNG4 mRNA (PMID 36041667)
- [the compound co-treated with bisphenol F co-treated with bisphenol S] results in decreased expression of KCNH2 mRNA (PMID 36041667)
- [the compound co-treated with bisphenol F co-treated with bisphenol S] results in decreased expression of KCNH3 mRNA (PMID 36041667)
- [the compound co-treated with bisphenol F co-treated with bisphenol S] results in increased expression of KCNIP2 mRNA (PMID 36041667)
- [the compound co-treated with Testosterone] results in decreased expression of KCNIP4 mRNA (PMID 26496021)
- [the compound co-treated with Testosterone] results in decreased expression of KCNJ11 mRNA (PMID 26496021)
- [the compound co-treated with Genistein] results in increased methylation of KCNJ12 gene (PMID 28505145)
- [the compound co-treated with bisphenol F co-treated with bisphenol S] results in decreased expression of KCNJ14 mRNA (PMID 36041667)
- [the compound co-treated with Diethylhexyl Phthalate co-treated with Dibutyl Phthalate] affects the methylation of KCNJ2 promoter (PMID 23359474)
- [the compound co-treated with bisphenol F co-treated with bisphenol S] results in decreased expression of KCNK15 mRNA (PMID 36041667)
- [the compound co-treated with bisphenol F co-treated with bisphenol S] results in decreased expression of KCNK3 mRNA (PMID 36041667)
- [the compound co-treated with Genistein] results in increased methylation of KCNMB4 gene (PMID 28505145)
- [the compound co-treated with Diethylhexyl Phthalate co-treated with Dibutyl Phthalate] affects the methylation of KCNN2 promoter (PMID 23359474)
- [the compound co-treated with Testosterone] results in decreased expression of KCNN2 mRNA (PMID 26496021)
- [the compound co-treated with Diethylhexyl Phthalate co-treated with Dibutyl Phthalate] affects the methylation of KCNN3 promoter (PMID 23359474)
- [the compound co-treated with Estradiol] results in increased expression of KCNQ1 mRNA (PMID 26496021)
- [the compound co-treated with Butter] affects the expression of KCNV2 mRNA (PMID 28487351)
- [the compound co-treated with Butter] affects the methylation of KCNV2 promoter (PMID 28487351)
- [the compound co-treated with bisphenol F co-treated with bisphenol S] results in decreased expression of KCTD18 mRNA (PMID 36041667)
- [the compound co-treated with Estradiol] results in decreased expression of KCTD3 mRNA (PMID 26496021)
- [the compound co-treated with tributyltin] results in decreased expression of KCTD8 mRNA (PMID 31129395)
- [the compound co-treated with Testosterone] results in increased expression of KDELR1 mRNA (PMID 26496021)
- [the compound co-treated with Testosterone] results in increased expression of KDELR3 mRNA (PMID 26496021)
- [the compound co-treated with Diethylhexyl Phthalate co-treated with Dibutyl Phthalate] affects the methylation of KDM2B promoter (PMID 23359474)
- [the compound co-treated with bisphenol F co-treated with bisphenol S] results in decreased expression of KDM4A mRNA (PMID 36041667)
- [the compound co-treated with Fructose] results in increased expression of KDR mRNA (PMID 27622962)
- [the compound co-treated with Testosterone] results in increased expression of KHDC3 mRNA (PMID 26496021)
- [the compound co-treated with Estradiol] results in decreased expression of KHDRBS1 mRNA (PMID 26496021)
- [the compound co-treated with Estradiol] results in increased expression of KHDRBS2 mRNA (PMID 26496021)
- [the compound co-treated with Estradiol] results in increased expression of KHDRBS3 mRNA (PMID 26496021)
- [the compound co-treated with bisphenol F co-treated with bisphenol S] results in increased expression of KHSRP mRNA (PMID 36041667)
- [the compound co-treated with Estradiol] results in decreased expression of KIAA1549 mRNA (PMID 26496021)
- [the compound co-treated with Testosterone] results in decreased expression of KIAA2012 mRNA (PMID 26496021)
- [the compound co-treated with bisphenol F co-treated with bisphenol S] results in decreased expression of KIF1A mRNA (PMID 36041667)
- [the compound co-treated with bisphenol F co-treated with bisphenol S] results in increased expression of KIF1B mRNA (PMID 36041667)
- [the compound co-treated with bisphenol F co-treated with bisphenol S] results in increased expression of KIF20A mRNA (PMID 36041667)
- [the compound co-treated with Estradiol] results in increased expression of KIF21A mRNA (PMID 26496021)
- [the compound co-treated with Testosterone] results in increased expression of KIF21A mRNA (PMID 26496021)
- [the compound co-treated with Estradiol] results in increased expression of KIF23 mRNA (PMID 26496021)
- [the compound co-treated with Genistein] results in increased methylation of KIF26B gene (PMID 28505145)
- [the compound co-treated with tributyltin] results in decreased expression of KIF2A mRNA (PMID 31129395)
- [the compound co-treated with tributyltin] results in increased expression of KIF3B mRNA (PMID 31129395)
- [the compound co-treated with bisphenol F co-treated with bisphenol S] results in increased expression of KIF3C mRNA (PMID 36041667)
- [the compound co-treated with Estradiol] results in increased expression of KIF4A mRNA (PMID 26496021)
- [the compound co-treated with bisphenol F co-treated with bisphenol S] results in increased expression of KIF5A mRNA (PMID 36041667)
- [the compound co-treated with Estradiol] results in increased expression of KIRREL3 mRNA (PMID 26496021)
- [the compound co-treated with Genistein] results in increased methylation of KISS1 gene (PMID 28505145)
- [Estradiol co-treated with the compound] results in decreased expression of KITLG mRNA (PMID 27174447)
- [the compound co-treated with Estradiol] results in decreased expression of KLF12 mRNA (PMID 26496021)
- [the compound co-treated with bisphenol F co-treated with bisphenol S] results in decreased expression of KLF13 mRNA (PMID 36041667)
- [the compound co-treated with Estradiol] results in increased expression of KLF3 mRNA (PMID 26496021)
- [the compound co-treated with Estradiol] results in increased expression of KLF4 mRNA (PMID 26496021)
- [the compound co-treated with Estradiol] results in increased expression of KLF5 mRNA (PMID 26496021)
- [the compound co-treated with bisphenol F co-treated with bisphenol S] results in increased expression of KLF6 mRNA (PMID 36041667)
- [the compound co-treated with Estradiol] results in increased expression of KLF7 mRNA (PMID 26496021)
- [the compound co-treated with bisphenol F co-treated with bisphenol S] results in increased expression of KLHDC2 mRNA (PMID 36041667)
- [the compound co-treated with Diethylhexyl Phthalate co-treated with Dibutyl Phthalate] affects the methylation of KLHDC3 promoter (PMID 23359474)
- [the compound co-treated with Testosterone] results in increased expression of KLHDC3 mRNA (PMID 26496021)
- [the compound co-treated with Diethylhexyl Phthalate co-treated with Dibutyl Phthalate] affects the methylation of KLHL14 promoter (PMID 23359474)
- [the compound co-treated with Estradiol] results in increased expression of KLHL22 mRNA (PMID 26496021)
- the compound inhibits the reaction [Testosterone results in increased expression of KLK4 protein] (PMID 27684650)
- [the compound co-treated with Estradiol] results in increased expression of KLK5L1 mRNA (PMID 26496021)
- [the compound co-treated with Testosterone] results in increased expression of KLK5L1 mRNA (PMID 26496021)
- [the compound co-treated with bisphenol F co-treated with bisphenol S] results in increased expression of KLK6 mRNA (PMID 36041667)
- [the compound co-treated with bisphenol F co-treated with bisphenol S] results in increased expression of KLRD1 mRNA (PMID 36041667)
- [the compound co-treated with bisphenol F co-treated with bisphenol S] results in decreased expression of KMT2D mRNA (PMID 36041667)
- [the compound co-treated with Estradiol] results in increased expression of KMT5AL3 mRNA (PMID 26496021)
- Captopril inhibits the reaction [the compound results in increased expression of KNG1 protein] (PMID 38027817)
- [icatibant co-treated with Captopril] inhibits the reaction [the compound results in increased expression of KNG1 protein] (PMID 38027817)
- Losartan inhibits the reaction [the compound results in increased expression of KNG1 protein] (PMID 38027817)
- [the compound co-treated with bisphenol F co-treated with bisphenol S] results in decreased expression of KPNA3 mRNA (PMID 36041667)
- [the compound co-treated with Estradiol] results in decreased expression of KPNA6 mRNA (PMID 26496021)
- [the compound co-treated with Testosterone] results in increased expression of KRT18 mRNA (PMID 26496021)
- [the compound co-treated with Testosterone] results in decreased expression of KRT19 mRNA (PMID 26496021)
- [the compound co-treated with Genistein] results in increased methylation of KRT24 gene (PMID 28505145)
- [the compound co-treated with Genistein] results in increased methylation of KRT25 gene (PMID 28505145)
- [the compound co-treated with Genistein] results in increased methylation of KRT26 gene (PMID 28505145)
- [the compound co-treated with Genistein] results in increased methylation of KRT27 gene (PMID 28505145)
- [the compound co-treated with Genistein] results in increased methylation of KRT28 gene (PMID 28505145)
- [the compound co-treated with Genistein] results in increased methylation of KRT31 gene (PMID 28505145)
- [the compound co-treated with Estradiol] results in increased expression of KRT32 mRNA (PMID 26496021)
- [the compound co-treated with Genistein] results in increased methylation of KRT33A gene (PMID 28505145)
- [the compound co-treated with Genistein] results in increased methylation of KRT33B gene (PMID 28505145)
- [the compound co-treated with Genistein] results in increased methylation of KRT34 gene (PMID 28505145)
- [the compound co-treated with Estradiol] results in increased expression of KRT8 mRNA (PMID 26496021)
- [the compound co-treated with Estradiol] results in decreased expression of KRTCAP2 mRNA (PMID 26496021)
- [the compound co-treated with Testosterone] results in increased expression of KRTCAP2 mRNA (PMID 26496021)
- [the compound co-treated with bisphenol F co-treated with bisphenol S] results in decreased expression of L3MBTL2 mRNA (PMID 36041667)
- [the compound co-treated with bisphenol F co-treated with bisphenol S] results in decreased expression of LAMA1 mRNA (PMID 36041667)
- [the compound co-treated with bisphenol F co-treated with bisphenol S] results in increased expression of LAMB2 mRNA (PMID 36041667)
- [the compound co-treated with Estradiol] results in decreased expression of LAMC2 mRNA (PMID 26496021)
- [the compound co-treated with Testosterone] results in decreased expression of LAMC2 mRNA (PMID 26496021)
- [the compound co-treated with Testosterone] results in increased expression of LAMP3 mRNA (PMID 26496021)
- [the compound co-treated with Testosterone] results in increased expression of LAMP5 mRNA (PMID 26496021)
- [the compound co-treated with Estradiol] results in decreased expression of LAMTOR2 mRNA (PMID 26496021)
- [the compound co-treated with bisphenol F co-treated with bisphenol S] results in increased expression of LAMTOR4 mRNA (PMID 36041667)
- [the compound co-treated with bisphenol F co-treated with bisphenol S] results in decreased expression of LAPTM4A mRNA (PMID 36041667)
- [the compound co-treated with Testosterone] results in increased expression of LAPTM4B mRNA (PMID 26496021)
- [the compound co-treated with Testosterone] results in decreased expression of LAS1L mRNA (PMID 26496021)
- [the compound co-treated with bisphenol F co-treated with bisphenol S] results in decreased expression of LAYN mRNA (PMID 36041667)
- [the compound co-treated with Testosterone] results in increased expression of LCORL mRNA (PMID 26496021)
- [the compound co-treated with bisphenol F co-treated with bisphenol S] results in increased expression of LCP2 mRNA (PMID 36041667)
- [the compound co-treated with Genistein] results in increased methylation of LCT gene (PMID 28505145)
- [the compound co-treated with bisphenol F co-treated with bisphenol S] results in decreased expression of LDAH mRNA (PMID 36041667)
- [the compound co-treated with Testosterone] results in increased expression of LDAH mRNA (PMID 26496021)
- [the compound co-treated with Diethylhexyl Phthalate co-treated with Dibutyl Phthalate] affects the methylation of LDB1 promoter (PMID 23359474)
- [the compound co-treated with bisphenol F co-treated with bisphenol S] results in decreased expression of LDHA mRNA (PMID 36041667)
- [the compound co-treated with bisphenol F co-treated with bisphenol S] results in increased expression of LDHB mRNA (PMID 36041667)
- [the compound co-treated with Estradiol] results in increased expression of LDHB mRNA (PMID 26496021)
- [Fructose co-treated with the compound] results in decreased expression of LDHB protein (PMID 26930160)
- [the compound co-treated with Genistein] results in increased methylation of LDHD gene (PMID 28505145)
- [the compound co-treated with bisphenol F co-treated with bisphenol S] results in decreased expression of LDLRAD1 mRNA (PMID 36041667)
- [the compound co-treated with Testosterone] results in increased expression of LECT2 mRNA (PMID 26496021)
- [the compound co-treated with Estradiol] results in decreased expression of LEF1 mRNA (PMID 26496021)
- the compound inhibits the reaction [3-(3-chloro-4-hydroxyphenylamino)-4-(4-nitrophenyl)-1H-pyrrole-2,5-dione results in increased expression of LEF1 mRNA] (PMID 25381574)
- the compound inhibits the reaction [WNT3A protein results in increased expression of LEF1 mRNA] (PMID 25381574)
- Curcumin inhibits the reaction [the compound results in decreased expression of LEF1 mRNA] (PMID 25963729)

Compound: bisphenol A (MeSH C006780)
